A compound

[Properties]
Formula: C49H76O3
Exact mass: 712.5794
Mol weight: 713.12

The compound described above: Tocoretinate
KEGG compound C12967
Also called: Tretinoin tocoferil

[Comment]
Same as: D01516

[Cross-references]
CAS: 40516-48-1
PubChem: 583356
ChEBI: 32240
NIKKAJI: J561.974B
